Pathway figure: Targeting a Common Collaborator in Cancer Development
Paper: Targeting a Common Collaborator in Cancer Development. Andrea P. Myers, et al. Sci Transl Med. ;2(48):48ps45-48ps45. PMC3425950, F1

Caption: In normal physiological situations, the PI3K pathway is activated by an extracellular stimulus that results in activation of a receptor tyrosine kinase (RTK). This activation causes recruitment of PI3K (which comprises the p85 regulatory subunit and the p110 catalytic subunit) to the intracellular component of the RTK. PI3K phosphorylates the lipid moiety phosphatidylinositol 2-phosphate (PIP2) to form phosphatidylinositol 3-phosphate (PIP3), which further recruits other downstream kinases, including Akt, to the membrane for phosphorylation, activation, and targeting of effector molecules that regulate energy uptake, growth, and proliferation. Negative regulators of this pathway include PTEN and inositol polyphosphate 4-phosphatase (INPP4), which are lipid phosphatases. The p85 subunit of PI3K also has important regulatory roles. Several classes of drug agents that target this pathway are in clinical development and include class IA–specific PI3K inhibitors, PI3K/mTOR dual inhibitors, Akt inhibitors, mTORC catalytic inhibitors, and rapamycin analogs (rapalogs). Inhibitors that are specific for selected PI3K isoforms are also in clinical development. The Ras-ERK pathway is also activated by RTKs. Both Raf and MEK inhibitors are in clinical development.
